Organism: Homo sapiens

Regulation collected from pathway and interaction resources:
CALM3 (Calmodulin-3) activates [this gene product] [HINT, SIGNOR, Wang; PMID 33961781, 35271311, 11796223]
AKAP5 (A-kinase anchor protein 5) activates [this gene product] [SIGNOR; PMID 20694001]
BMPR1B (Bone morphogenetic protein receptor type-1B) acts on [this gene product] [HPRD, PhosphoPoint; PMID 15761153]
CALM1 (Calmodulin-1) activates [this gene product] [SIGNOR, Wang; PMID 11796223]
CALM2 (Calmodulin-2) activates [this gene product] [SIGNOR, Wang; PMID 11796223]
TGFBR1 (TGF-beta receptor type-1) acts on [this gene product] [HPRD, PhosphoPoint; PMID 15761153]
Signalling regulators without a cited paper, each activates [this gene product]: CALML3, CALML5, CALML6, CAMK2B, PLCG1, PLCG2 [Wang]
FOXP3 (Forkhead box protein P3) regulates transcription of [this gene product] [HTRIdb; PMID 20554955]
Binding partners, no direction known: PPP3R1 [HINT, HuRI, IntAct; PMID 33961781, 32296183]; SPATA33 [HINT, HuRI, IntAct; PMID 33961781, 32296183]

Intercellular roles and location: intracellular

Target: PPP3CC
Identifier: P48454
Protein name: Serine/threonine-protein phosphatase 2B catalytic subunit gamma isoform